The Two-component Enterococcus faecalis Cytolysin (EFC) Family (TC 1.C.60)

Transporter Classification Database family. Class 1: Channels/Pores; subclass 1.C: Pore-Forming Toxins (Proteins and Peptides). Superfamily: Lantibiotic Bacteriocin (La-Ba) Superfamily.

The EFC family includes a single member, the cytolysin of E. faecalis which consists of two subunits, CylL (large; 68 aas) and CylL (small; 63 aas). They are post-transcriptionally modified by CylM and secreted by the ABC exporter, CylB (TC #3.A.1.111.1). Extracellularly, the two subunits are activated by a protease, CylA yielding the functional mature cytolysin subunits, CylL"L and CylL"S. CylI confers protection to the producer. The cytolysin is a "pseudohaemolysin" which produces hemolysis on blood agar plates, but not in broth culture. This may be due to regulated synthesis of the cytolysin by an unusual two-component system that senses the extracellular concentration of an inducer via a quorum sensing autoinduction mechanism (Haas et al., 2002). In addition to its toxicity to animal cells, it is bacteriocidal for nearly all Gram-positive bacteria.